Organism: Homo sapiens
Source: DisGeNet, disease

Members (6):
CYP17A1, CYP2D6, GRIA1, GRIA3, GRIK2, PRL

Category: Sexual Arousal Disorder